RHEA:23124: ribulose-bisphosphate carboxylase (part 2 of 3)

Enzyme classification: EC 4.1.1.39, ribulose-bisphosphate carboxylase
Equation: 2 (2R)-3-phosphoglycerate + 2 H(+) = D-ribulose 1,5-bisphosphate + CO2 + H2O
Participants:
- 2 x (2R)-3-phosphoglycerate [3-phosphonato-D-glycerate(3−)]: CHEBI:58272; formula C3H4O7P, charge -3; SMILES O=C([O-])[C@H](O)COP(=O)([O-])[O-]
- 2 x H(+) [hydron]: CHEBI:15378; formula H, charge 1; SMILES [H+]
- D-ribulose 1,5-bisphosphate [D-ribulose 1,5-bisphosphate(4−)]: CHEBI:57870; formula C5H8O11P2, charge -4; SMILES O=C(COP(=O)([O-])[O-])[C@H](O)[C@H](O)COP(=O)([O-])[O-]
- CO2 [carbon dioxide]: CHEBI:16526; formula CO2, charge 0; SMILES O=C=O
- H2O [water]: CHEBI:15377; formula H2O, charge 0; SMILES O
Reaction SMILES (left to right): O=C([O-])[C@H](O)COP(=O)([O-])[O-].O=C([O-])[C@H](O)COP(=O)([O-])[O-].[H+].[H+]>>O=C(COP(=O)([O-])[O-])[C@H](O)[C@H](O)COP(=O)([O-])[O-].O=C=O.[H]O[H]
Status: approved, chemically balanced.
Gene Ontology function: GO:0016984 ribulose-bisphosphate carboxylase activity
Cross-references: MetaCyc RIBULOSE-BISPHOSPHATE-CARBOXYLASE-RXN; KEGG R00024

- Cyanidioschyzon merolae (strain NIES-3377 / 10D) (Unicellular red alga): rbcL, Ribulose bisphosphate carboxylase large chain (Q85G81; by sequence model)
- Cyanidium caldarium (Red alga): rbcL, Ribulose bisphosphate carboxylase large chain (P37393; by sequence model)
- Cyanophora paradoxa: rbcL, Ribulose bisphosphate carboxylase large chain (P24312; by sequence model)
- Cyanothece sp. (strain PCC 7425 / ATCC 29141): cbbL, Ribulose bisphosphate carboxylase large chain (B8HQS5; by sequence model)
- Cycas taitungensis (Prince sago) (Cycas taiwaniana): rbcL, Ribulose bisphosphate carboxylase large chain (A6H5I5; by sequence model)
- Cylindrotheca sp. (strain N1) (Marine diatom): rbcL, Ribulose bisphosphate carboxylase large chain (P24673; by sequence model)
- Cyrilla racemiflora (Swamp titi): rbcL, Ribulose bisphosphate carboxylase large chain (P28396; by sequence model)
- Daphniphyllum sp: rbcL, Ribulose bisphosphate carboxylase large chain (P28397; by sequence model)
- Darlingtonia californica (California pitcher plant) (Chrysamphora californica): rbcL, Ribulose bisphosphate carboxylase large chain (P28398; by sequence model)
- Datura stramonium (Jimsonweed) (Common thornapple): rbcL, Ribulose bisphosphate carboxylase large chain (P48698; by sequence model)
- Daucus carota (Wild carrot): rbcL, Ribulose bisphosphate carboxylase large chain (Q0G9V4; by sequence model)
- Dechloromonas aromatica (strain RCB): cbbM, Ribulose bisphosphate carboxylase (Q479W5; by sequence model)
- Dendrophthora clavata (Columbian mistletoe): rbcL, Ribulose bisphosphate carboxylase large chain (P48699; by sequence model)
- Deppea grandiflora: rbcL, Ribulose bisphosphate carboxylase large chain (Q33406; by sequence model)
- Detonula confervacea (Marine diatom) (Lauderia confervacea): rbcL, Ribulose bisphosphate carboxylase large chain (O98945; by sequence model)
- Dianthus caryophyllus (Carnation) (Clove pink): rbcL, Ribulose bisphosphate carboxylase large chain (P48700; by sequence model)
- Dichapetalum crassifolium: rbcL, Ribulose bisphosphate carboxylase large chain (P31184; by sequence model)
- Dicksonia antarctica (Australian tree fern): rbcL, Ribulose bisphosphate carboxylase large chain (P48701; by sequence model)
- Digitalis purpurea (Common foxglove): rbcL, Ribulose bisphosphate carboxylase large chain (P28399; by sequence model)
- Dillenia indica (Elephant apple) (Dillenia speciosa): rbcL, Ribulose bisphosphate carboxylase large chain (P28400; by sequence model)
- Dionaea muscipula (Venus flytrap): rbcL, Ribulose bisphosphate carboxylase large chain (P28401; by sequence model)
- Dioscorea elephantipes (Elephant's foot yam) (Testudinaria elephantipes): rbcL, Ribulose bisphosphate carboxylase large chain (A6MML5; by sequence model)
- Draba nemorosa (Woodland whitlowgrass): rbcL, Ribulose bisphosphate carboxylase large chain (A4QL27; by sequence model)
- Drimys granadensis: rbcL, Ribulose bisphosphate carboxylase large chain (Q06GY9; by sequence model)
- Drimys winteri (Winter's bark) (Drimys chilensis): rbcL, Ribulose bisphosphate carboxylase large chain (P28402; by sequence model)
- Drosera binata (Fork-leaved sundew) (Dismophyla binata): rbcL, Ribulose bisphosphate carboxylase large chain (P28403; by sequence model)
- Drosera burmannii (Burmese sundew): rbcL, Ribulose bisphosphate carboxylase large chain (P28404; by sequence model)
- Drosera capensis (Cape sundew): rbcL, Ribulose bisphosphate carboxylase large chain (P28405; by sequence model)
- Drosera dichrosepala (Rusty sundew): rbcL, Ribulose bisphosphate carboxylase large chain (P28406; by sequence model)
- Drosera filiformis (Thread-leaved sundew): rbcL, Ribulose bisphosphate carboxylase large chain (P28407; by sequence model)
- Drosera peltata (Pale sundew): rbcL, Ribulose bisphosphate carboxylase large chain (P28409; by sequence model)
- Drosera petiolaris (Woolly sundew) (Carnivorous plant): rbcL, Ribulose bisphosphate carboxylase large chain (P28410; by sequence model)
- Drosera regia (King sundew): rbcL, Ribulose bisphosphate carboxylase large chain (P28411; by sequence model)
- Drosophyllum lusitanicum (Portuguese sundew) (Drosera lusitanica): rbcL, Ribulose bisphosphate carboxylase large chain (P28408; by sequence model)
- Drymophloeus subdistichus (Palm tree): rbcL, Ribulose bisphosphate carboxylase large chain (P28259; by sequence model)
- Dunaliella tertiolecta (Green alga): rbcL, Ribulose bisphosphate carboxylase large chain (Q2TGZ2; by sequence model)
- Ectocarpus siliculosus (Brown alga) (Conferva siliculosa): rbcL, Ribulose bisphosphate carboxylase large chain (P24313; by sequence model)
- Emiliania huxleyi (Coccolithophore) (Pontosphaera huxleyi): rbcL, Ribulose bisphosphate carboxylase large chain (Q4G3F4; by sequence model)
- Epacris sp: rbcL, Ribulose bisphosphate carboxylase large chain (P28412; by sequence model)
- Ephedra sinica (Chinese ephedra) (Ma huang): rbcL, Ribulose bisphosphate carboxylase large chain (Q37328; by sequence model)
- Ephedra tweediana (Vining horsetail): rbcL, Ribulose bisphosphate carboxylase large chain (Q32223; by sequence model)
- Equisetum arvense (Field horsetail) (Common horsetail): rbcL, Ribulose bisphosphate carboxylase large chain (P48702; by sequence model)
- Eremothamnus marlothianus: rbcL, Ribulose bisphosphate carboxylase large chain (Q33443; by sequence model)
- Eriodictyon californicum (California yerba santa) (Wigandia californica): rbcL, Ribulose bisphosphate carboxylase large chain (P28413; by sequence model)
- Erythrina crista-galli (Cockspur coral tree) (Micropteryx crista-galli): rbcL, Ribulose bisphosphate carboxylase large chain (Q33438; by sequence model)
- Eucalyptus globulus subsp. globulus (Tasmanian blue gum): rbcL, Ribulose bisphosphate carboxylase large chain (Q49KZ0; by sequence model)
- Eucommia ulmoides (Hardy rubber tree): rbcL, Ribulose bisphosphate carboxylase large chain (P28415; by sequence model)
- Eucryphia lucida (Leatherwood): rbcL, Ribulose bisphosphate carboxylase large chain (P28414; by sequence model)
- Euglena geniculata: rbcL, Ribulose bisphosphate carboxylase large chain (P48070; by sequence model)
- Euglena gracilis: rbcL, Ribulose bisphosphate carboxylase large chain (P00878; by sequence model)
- Euglena longa (Euglenophycean alga) (Astasia longa): rbcL, Ribulose bisphosphate carboxylase large chain (P26490)
- Euglena myxocylindracea: rbcL, Ribulose bisphosphate carboxylase large chain (P48072; by sequence model)
- Euglena pisciformis: rbcL, Ribulose bisphosphate carboxylase large chain (P48073; by sequence model)
- Euglena stellata: rbcL, Ribulose bisphosphate carboxylase large chain (P48074; by sequence model)
- Euglena viridis (Cercaria viridis): rbcL, Ribulose bisphosphate carboxylase large chain (P48075; by sequence model)
- Euglenaria anabaena (Microalga) (Euglena anabaena): rbcL, Ribulose bisphosphate carboxylase large chain (P48069; by sequence model)
- Euonymus maackii (Maack's spindle tree) (Euonymus hamiltonianus var. maackii): rbcL, Ribulose bisphosphate carboxylase large chain (P31186)
- Euphorbia characias (Albanian spurge): rbcL, Ribulose bisphosphate carboxylase large chain (P69567)
- Euphorbia dulcis (Sweet spurge): rbcL, Ribulose bisphosphate carboxylase large chain (P69568)
- Euphorbia esula (Leafy spurge): rbcL, Ribulose bisphosphate carboxylase large chain (P69569)
- Euryale ferox (Gorgon plant) (Prickly water lily): rbcL, Ribulose bisphosphate carboxylase large chain (Q05799)
- Exacum affine (Persian violet): rbcL, Ribulose bisphosphate carboxylase large chain (Q05989; by sequence model)
- Fagopyrum esculentum subsp. ancestrale (Wild buckwheat): rbcL, Ribulose bisphosphate carboxylase large chain (Q7GDW5; by sequence model)
- Flaveria bidentis (Coastal plain yellowtops) (Ethulia bidentis): rbcL, Ribulose bisphosphate carboxylase large chain (P19161; by sequence model)
- Flaveria pringlei: rbcL, Ribulose bisphosphate carboxylase large chain (P19162; by sequence model)
- Fouquieria splendens (Ocotillo): rbcL, Ribulose bisphosphate carboxylase large chain (Q05990; by sequence model)
- Fragaria ananassa (Strawberry) (Fragaria chiloensis x Fragaria virginiana): rbcL, Ribulose bisphosphate carboxylase large chain (P48703; by sequence model)
- Galdieria sulphuraria (Red alga): rbcL, Ribulose bisphosphate carboxylase large chain (P23755; curator inference; PMID:23112176)
- Galium album (White bedstraw): rbcL, Ribulose bisphosphate carboxylase large chain (Q32255; by sequence model)
- Galium aparine (Catchweed bedstraw) (Cleavers): rbcL, Ribulose bisphosphate carboxylase large chain (Q32256; by sequence model)
- Galium corsicum: rbcL, Ribulose bisphosphate carboxylase large chain (Q32271; by sequence model)
- Galium elongatum (Great marsh bedstraw) (Galium palustre subsp. elongatum): rbcL, Ribulose bisphosphate carboxylase large chain (Q32283; by sequence model)
- Galium lucidum: rbcL, Ribulose bisphosphate carboxylase large chain (Q32303; by sequence model)
- Galium palustre (Common marsh bedstraw) (Rubia palustris): rbcL, Ribulose bisphosphate carboxylase large chain (Q32345; by sequence model)
- Galium parisiense (Wall bedstraw): rbcL, Ribulose bisphosphate carboxylase large chain (Q32344; by sequence model)
- Galium scabrum: rbcL, Ribulose bisphosphate carboxylase large chain (Q32360; by sequence model)
- Garrya elliptica (Wavyleaf silktassel): rbcL, Ribulose bisphosphate carboxylase large chain (P28416; by sequence model)
- Gerbera jamesonii (Transvaal daisy): rbcL, Ribulose bisphosphate carboxylase large chain (P51101; by sequence model)
- Geum borisii (Avens) (Geum bulgaricum x Geum reptans): rbcL, Ribulose bisphosphate carboxylase large chain (P31188)
- Geum quellyon (Chilean avens) (Geum chiloense): rbcL, Ribulose bisphosphate carboxylase large chain (P28418; by sequence model)
- Ginkgo biloba (Ginkgo) (Maidenhair tree): rbcL, Ribulose bisphosphate carboxylase large chain (P48704; by sequence model)
- Gladiolus gueinzii (Coastal gladiolus): rbcL, Ribulose bisphosphate carboxylase large chain (P93906; by sequence model)
- Gleichenia japonica (Urajiro) (Fern): rbcL, Ribulose bisphosphate carboxylase large chain (P48705)
- Gloeobacter violaceus (strain ATCC 29082 / PCC 7421): cbbL, Ribulose bisphosphate carboxylase large chain (Q7NIM7; by sequence model)
- Gloeothece citriformis (strain PCC 7424) (Cyanothece sp. (strain PCC 7424)): cbbL, Ribulose bisphosphate carboxylase large chain (B7K7P3; by sequence model)
- Glycine max (Soybean) (Glycine hispida): rbcL, Ribulose bisphosphate carboxylase large chain (P27066)
- Glycyrrhiza echinata (Licorice): rbcL, Ribulose bisphosphate carboxylase large chain (O62970; by sequence model)
- Gnetum parvifolium (Small-leaved jointfir) (Gnetum scandens var. parvifolium): rbcL, Ribulose bisphosphate carboxylase large chain (A6BM42; by sequence model)
- Gonopterodendron arboreum (Maracaibo lignum-vitae) (Bulnesia arborea): rbcL, Ribulose bisphosphate carboxylase large chain (O19989; by sequence model)
- Gossypium barbadense (Sea Island cotton) (Hibiscus barbadensis): rbcL, Ribulose bisphosphate carboxylase large chain (A0ZZ43; by sequence model)
- Gossypium hirsutum (Upland cotton) (Gossypium mexicanum): rbcL, Ribulose bisphosphate carboxylase large chain (P14958; by sequence model)
- Gracilaria tenuistipitata var. liui (Red alga): rbcL, Ribulose bisphosphate carboxylase large chain (Q6B8P0; by sequence model)
- Guillardia theta (Cryptophyte) (Cryptomonas phi): rbcL, Ribulose bisphosphate carboxylase large chain (P14957; by sequence model)
- Guizotia abyssinica (Niger) (Ramtilla): rbcL, Ribulose bisphosphate carboxylase large chain (B2LMK1; by sequence model)
- Halesia carolina (Carolina silverbell): rbcL, Ribulose bisphosphate carboxylase large chain (O98890; by sequence model)
- Halorhodospira halophila (strain DSM 244 / SL1) (Ectothiorhodospira halophila (strain DSM 244 / SL1)): cbbL, Ribulose bisphosphate carboxylase large chain (A1WVW0; by sequence model)
- Hamamelis mollis (Chinese witch hazel): rbcL, Ribulose bisphosphate carboxylase large chain (P28419; by sequence model)
- Haptolina hirta (Plankton alga) (Chrysochromulina hirta): rbcL, Ribulose bisphosphate carboxylase large chain (P48692)
- Hedera helix (English ivy): rbcL, Ribulose bisphosphate carboxylase large chain (P28421; by sequence model)
- Heliamphora nutans (Venezuelan marsh pitcher plant): rbcL, Ribulose bisphosphate carboxylase large chain (P28422; by sequence model)
- Helianthus annuus (Common sunflower): rbcL, Ribulose bisphosphate carboxylase large chain (P45738; by sequence model)
- Hemionitis engywookii (Fendler's false cloak fern) (Argyrochosma fendleri): rbcL, Ribulose bisphosphate carboxylase large chain (Q32668; by sequence model)
- Heuchera micrantha (Alum root): rbcL, Ribulose bisphosphate carboxylase large chain (P28423; by sequence model)
- Hippocratea richardiana: rbcL, Ribulose bisphosphate carboxylase large chain (P31189; by sequence model)
- Holococcolithophora sphaeroidea (Coccolithophore) (Calyptrosphaera sphaeroidea): rbcL, Ribulose bisphosphate carboxylase large chain (P48687)
- Hordeum vulgare (Barley): rbcL, Ribulose bisphosphate carboxylase large chain (P05698; by sequence model)
- Humiria balsamifera (Tauroniro): rbcL, Ribulose bisphosphate carboxylase large chain (P28424; by sequence model)
- Huperzia lucidula (Shining clubmoss) (Lycopodium lucidulum): rbcL, Ribulose bisphosphate carboxylase large chain (Q5SCV9; by sequence model)
- Hydnophytum formicarum (Ant plant): rbcL, Ribulose bisphosphate carboxylase large chain (Q32397; by sequence model)
- Hydrogenophaga pseudoflava (Pseudomonas carboxydoflava): cbbL, Ribulose bisphosphate carboxylase large chain (Q9ZB35; by sequence model)
- Hydrogenophilus thermoluteolus (Pseudomonas hydrogenothermophila): cbbL, Ribulose bisphosphate carboxylase large chain (Q51856; by sequence model)
- Hydrophyllum virginianum (Eastern waterleaf): rbcL, Ribulose bisphosphate carboxylase large chain (P28425; by sequence model)
- Hyophorbe lagenicaulis (Bottle palm): rbcL, Ribulose bisphosphate carboxylase large chain (Q9BA49; by sequence model)
- Icacina mannii: rbcL, Ribulose bisphosphate carboxylase large chain (P31190)
- Idesia polycarpa (Iigiri tree): rbcL, Ribulose bisphosphate carboxylase large chain (Q9XPR5; by sequence model)
- Ilex aquifolium (English holly): rbcL, Ribulose bisphosphate carboxylase large chain (P31191)
- Ilex ciliospinosa (Sichuan holly): rbcL, Ribulose bisphosphate carboxylase large chain (P31192)
- Ilex crenata (Japanese holly): rbcL, Ribulose bisphosphate carboxylase large chain (P28426; by sequence model)
- Ilex pernyi (Perny's holly): rbcL, Ribulose bisphosphate carboxylase large chain (Q07049)
- Illicium oligandrum (Star anise): rbcL, Ribulose bisphosphate carboxylase large chain (A6MMV2; by sequence model)
- Ipomoea purpurea (Common morning glory) (Pharbitis purpurea): rbcL, Ribulose bisphosphate carboxylase large chain (P28260; by sequence model)
- Iris ensata (Japanese iris) (Iris kaempferi): rbcL, Ribulose bisphosphate carboxylase large chain (P92306; by sequence model)
- Iris germanica (Bearded iris) (German iris): rbcL, Ribulose bisphosphate carboxylase large chain (Q37227; by sequence model)
- Isophysis tasmanica: rbcL, Ribulose bisphosphate carboxylase large chain (P92463; by sequence model)
- Jasminum nudiflorum (Winter jasmine): rbcL, Ribulose bisphosphate carboxylase large chain (Q06RC1; by sequence model)
- Jasminum simplicifolium subsp. suavissimum (Native jasmine) (Jasminum suavissimum): rbcL, Ribulose bisphosphate carboxylase large chain (P28427; by sequence model)
- Justicia odora (Water willow) (Dianthera odora): rbcL, Ribulose bisphosphate carboxylase large chain (P28428; by sequence model)
- Keteleeria davidiana (David's keteleeria) (Pseudotsuga davidiana): rbcL, Ribulose bisphosphate carboxylase large chain (P26960; by sequence model)
- Kigelia africana (Sausage tree) (Kigelia pinnata): rbcL, Ribulose bisphosphate carboxylase large chain (O98664; by sequence model)
- Kryptoperidinium triquetrum (Dinoflagellate) (Heterocapsa triquetra): rbcL, Ribulose bisphosphate carboxylase, chloroplastic (Q5ENN5)
- Lactuca sativa (Garden lettuce): rbcL, Ribulose bisphosphate carboxylase large chain (P48706; by sequence model)
- Larix occidentalis (Western larch): rbcL, Ribulose bisphosphate carboxylase large chain (P69570; by sequence model)
- Lathraea clandestina (Purple toothwort): rbcL, Ribulose bisphosphate carboxylase large chain (Q33584)
- Lavandula lanata (Woolly lavender): rbcL, Ribulose bisphosphate carboxylase large chain (Q33600; by sequence model)
- Lemna minor (Common duckweed): rbcL, Ribulose bisphosphate carboxylase large chain (A9L9A4; by sequence model)
- Lepidium virginicum (Virginia pepperweed): rbcL, Ribulose bisphosphate carboxylase large chain (A4QLB4; by sequence model)
- Ligustrum vulgare (Common privet) (Ligustrum insulare): rbcL, Ribulose bisphosphate carboxylase large chain (Q05991; by sequence model)
- Lingulaulax polyedra (Dinoflagellate) (Lingulodinium polyedra): rbcL, Ribulose 1,5-bisphosphate carboxylase, chloroplastic (Q42813)
- Liquidambar styraciflua (Sweetgum tree) (Liquidambar macrophylla): rbcL, Ribulose bisphosphate carboxylase large chain (Q01873; by sequence model)
- Liriodendron tulipifera (Tuliptree) (Tulip poplar): rbcL, Ribulose bisphosphate carboxylase large chain (P30827; by sequence model)
- Liriope muscari (Big blue lilyturf) (Liriope platyphylla): rbcL, Ribulose bisphosphate carboxylase large chain (P93913; by sequence model)
- Lobelia sp: rbcL, Ribulose bisphosphate carboxylase large chain (P28429; by sequence model)
- Lobularia maritima (Sweet alyssum) (Alyssum maritimum): rbcL, Ribulose bisphosphate carboxylase large chain (A4QLK2; by sequence model)
- Lolium perenne (Perennial ryegrass): rbcL, Ribulose bisphosphate carboxylase large chain (A8Y9H8; by sequence model)
- Lotus japonicus (Lotus corniculatus var. japonicus): rbcL, Ribulose bisphosphate carboxylase large chain (Q9BBU1; by sequence model)
- Lupinus albescens (Lupine): rbcL, Ribulose bisphosphate carboxylase large chain (P69574; by sequence model)
- Lupinus albifrons (Silver lupine): rbcL, Ribulose bisphosphate carboxylase large chain (P69573; by sequence model)
- Lupinus albus (White lupine) (Lupinus termis): rbcL, Ribulose bisphosphate carboxylase large chain (P92397; by sequence model)
- Lupinus angustifolius (Narrow-leaved blue lupine): rbcL, Ribulose bisphosphate carboxylase large chain (P69575; by sequence model)
- Lupinus arboreus (Tree lupine): rbcL, Ribulose bisphosphate carboxylase large chain (P69576; by sequence model)
- Lupinus arcticus (Arctic lupine): rbcL, Ribulose bisphosphate carboxylase large chain (P69577; by sequence model)
- Lupinus atlanticus (Lupine): rbcL, Ribulose bisphosphate carboxylase large chain (P69572; by sequence model)
- Lupinus aureonitens (Lupine): rbcL, Ribulose bisphosphate carboxylase large chain (P69578; by sequence model)
- Lupinus cosentinii (West Australian blue lupine) (Sandplain lupine): rbcL, Ribulose bisphosphate carboxylase large chain (P69579; by sequence model)
- Lupinus digitatus (Lupine): rbcL, Ribulose bisphosphate carboxylase large chain (P69580; by sequence model)
- Lupinus hispanicus (Spanish lupine): rbcL, Ribulose bisphosphate carboxylase large chain (P69581; by sequence model)
- Lupinus latifolius (Broad-leaved lupine): rbcL, Ribulose bisphosphate carboxylase large chain (P69582; by sequence model)
- Lupinus luteus (European yellow lupine): rbcL, Ribulose bisphosphate carboxylase large chain (P69583; by sequence model)
- Lupinus micranthus (Small-flowered lupine): rbcL, Ribulose bisphosphate carboxylase large chain (P69584; by sequence model)
- Lupinus microcarpus (Chick lupine): rbcL, Ribulose bisphosphate carboxylase large chain (P92406; by sequence model)
- Lupinus microcarpus var. densiflorus (Whitewhorl lupine) (Lupinus densiflorus): rbcL, Ribulose bisphosphate carboxylase large chain (P92401; by sequence model)
- Lupinus mutabilis (Pearl lupine) (Lupinus cruckshanksii): rbcL, Ribulose bisphosphate carboxylase large chain (P69585; by sequence model)
- Lupinus nanus (Sky lupine): rbcL, Ribulose bisphosphate carboxylase large chain (P92407; by sequence model)
- Lupinus nootkatensis (Nootka lupine): rbcL, Ribulose bisphosphate carboxylase large chain (P69586; by sequence model)
- Lupinus paraguariensis (Lupine): rbcL, Ribulose bisphosphate carboxylase large chain (P69587; by sequence model)
- Lupinus perennis (Sundial lupine): rbcL, Ribulose bisphosphate carboxylase large chain (P69588; by sequence model)
- Lupinus pilosus (Mountain blue lupine) (Lupinus hirsutus): rbcL, Ribulose bisphosphate carboxylase large chain (P69589; by sequence model)
- Lupinus polyphyllus (Large-leaved lupine): rbcL, Ribulose bisphosphate carboxylase large chain (P69590; by sequence model)
- Lupinus princei (Lupine): rbcL, Ribulose bisphosphate carboxylase large chain (P69591; by sequence model)
- Magnolia acuminata (Cucumber tree) (Magnolia virginiana var. acuminata): rbcL, Ribulose bisphosphate carboxylase large chain (P30732; by sequence model)
- Magnolia latahensis (Apocynophyllum latahense): rbcL, Ribulose bisphosphate carboxylase large chain (P30828)
- Magnolia liliiflora (Mulan magnolia) (Yulania liliiflora): rbcL, Ribulose bisphosphate carboxylase large chain (P31193)
- Magnolia macrophylla (Bigleaf magnolia): rbcL, Ribulose bisphosphate carboxylase large chain (P30829; by sequence model)
- Magnolia tripetala (Umbrella-tree) (Magnolia virginiana var. tripetala): rbcL, Ribulose bisphosphate carboxylase large chain (P61293; by sequence model)
- Malus domestica (Apple) (Pyrus malus): rbcL, Ribulose bisphosphate carboxylase large chain (P31194)
- Manihot esculenta (Cassava) (Jatropha manihot): rbcL, Ribulose bisphosphate carboxylase large chain (B1NWF8; by sequence model)
- Manilkara zapota (Sapodilla plum) (Achras zapota): rbcL, Ribulose bisphosphate carboxylase large chain (P28430; by sequence model)
- Marchantia polymorpha (Common liverwort) (Marchantia aquatica): rbcL, Ribulose bisphosphate carboxylase large chain (P06292)
- Matteuccia struthiopteris (European ostrich fern) (Osmunda struthiopteris): rbcL, Ribulose bisphosphate carboxylase large chain (P48707; by sequence model)
- Medicago sativa (Alfalfa): rbcL, Ribulose bisphosphate carboxylase large chain (P04991; by sequence model)
- Mercurialis annua (Annual mercury): rbcL, Ribulose bisphosphate carboxylase large chain (P31195)
- Mesostigma viride (Green alga): rbcL, Ribulose bisphosphate carboxylase large chain (Q9MUT6; by sequence model)
- Methanosarcina barkeri (strain Fusaro / DSM 804): rbcL, Ribulose bisphosphate carboxylase (Q46E16; by sequence model)
- Methanosarcina mazei (strain ATCC BAA-159 / DSM 3647 / Goe1 / Go1 / JCM 11833 / OCM 88) (Methanosarcina frisia): rbcL, Ribulose bisphosphate carboxylase (Q8PXG9; by sequence model)
- Methylacidiphilum infernorum (isolate V4) (Methylokorus infernorum (strain V4)): cbbL, Ribulose bisphosphate carboxylase large chain (B3DVG5; by sequence model)
- Methylibium petroleiphilum (strain ATCC BAA-1232 / LMG 22953 / PM1): cbbL1, Ribulose bisphosphate carboxylase large chain 1 (A2SFV1; by sequence model); cbbL2, Ribulose bisphosphate carboxylase large chain 2 (A2SJJ7; by sequence model)
- Methylococcus capsulatus (strain ATCC 33009 / NCIMB 11132 / Bath): cbbL, Ribulose bisphosphate carboxylase large chain (Q603Q7; by sequence model)
- Micranthes integrifolia (Wholeleaf saxifrage) (Saxifraga integrifolia): rbcL, Ribulose bisphosphate carboxylase large chain (P28452; by sequence model)
- Microcystis aeruginosa (strain NIES-843 / IAM M-2473): cbbL, Ribulose bisphosphate carboxylase large chain (B0JVL8; by sequence model)
- Mirabilis jalapa (Garden four-o'clock): rbcL, Ribulose bisphosphate carboxylase large chain (P25831; by sequence model)
- Mitragyna rubrostipulata (Fleroya rubrostipulata): rbcL, Ribulose bisphosphate carboxylase large chain (Q33528; by sequence model)
- Mollugo verticillata (Green carpetweed): rbcL, Ribulose bisphosphate carboxylase large chain (P25832; by sequence model)
- Monarda didyma (Scarlet bee-balm) (Oswego tea): rbcL, Ribulose bisphosphate carboxylase large chain (Q33619; by sequence model)
- Morella cerifera (Wax myrtle) (Myrica cerifera): rbcL, Ribulose bisphosphate carboxylase large chain (P28432; by sequence model)
- Moringa oleifera (Horseradish tree) (Moringa pterygosperma): rbcL, Ribulose bisphosphate carboxylase large chain (P48708; by sequence model)
- Morus alba (White mulberry): rbcL, Ribulose bisphosphate carboxylase large chain (P28431; by sequence model)
- Morus indica (Mulberry): rbcL, Ribulose bisphosphate carboxylase large chain (Q09X09; by sequence model)
- Morus rubra (Red mulberry): rbcL, Ribulose bisphosphate carboxylase large chain (Q32625; by sequence model)
- Myriopteris lanosa (Hairy lip-fern) (Cheilanthes lanosa): rbcL, Ribulose bisphosphate carboxylase large chain (Q32016; by sequence model)
- Nandina domestica (Heavenly bamboo): rbcL, Ribulose bisphosphate carboxylase large chain (O20241; by sequence model)
- Nasturtium officinale (Watercress) (Rorippa nasturtium-aquaticum): rbcL, Ribulose bisphosphate carboxylase large chain (A4QLU1; by sequence model)
- Nelsonia canescens (Blue pussyleaf) (Justicia canescens): rbcL, Ribulose bisphosphate carboxylase large chain (P28433; by sequence model)
- Nelumbo lutea (American lotus) (Nelumbo nucifera subsp. lutea): rbcL, Ribulose bisphosphate carboxylase large chain (Q05800)
- Nemopanthus mucronatus (Catberry): rbcL, Ribulose bisphosphate carboxylase large chain (P31196)
- Nepenthes alata (Winged pitcher plant) (Nepenthes copelandii): rbcL, Ribulose bisphosphate carboxylase large chain (P28434; by sequence model)
- Nephroselmis olivacea (Green alga): rbcL-A, Ribulose bisphosphate carboxylase large chain (Q9T4F2; by sequence model)
- Neurachne munroi: rbcL, Ribulose bisphosphate carboxylase large chain (P19163; by sequence model)
- Neurachne tenuifolia: rbcL, Ribulose bisphosphate carboxylase large chain (P19164; by sequence model)
- Nicandra physalodes (Apple-of-Peru) (Atropa physalodes): rbcL, Ribulose bisphosphate carboxylase large chain (Q32686; by sequence model)
- Nicotiana acuminata (Manyflower tobacco) (Petunia acuminata): rbcL, Ribulose bisphosphate carboxylase large chain (P11421; by sequence model)
- Nicotiana debneyi (Debney's tobacco): rbcL, Ribulose bisphosphate carboxylase large chain (P48709; by sequence model)
- Nicotiana otophora (Tobacco): rbcL, Ribulose bisphosphate carboxylase large chain (P11422; by sequence model)
- Nicotiana sylvestris (Wood tobacco) (South American tobacco): rbcL, Ribulose bisphosphate carboxylase large chain (Q3C1J4; by sequence model)
- Nicotiana tomentosiformis (Tobacco): rbcL, Ribulose bisphosphate carboxylase large chain (Q33C26; by sequence model)
- Nitrobacter hamburgensis (strain DSM 10229 / NCIMB 13809 / X14): cbbL3, Ribulose bisphosphate carboxylase large chain 3 (Q1QFS0; by sequence model); cbbL2, Ribulose bisphosphate carboxylase large chain 2 (Q1QGD4; by sequence model); cbbL1, Ribulose bisphosphate carboxylase large chain 1 (Q1QH22; by sequence model)
- Nitrobacter vulgaris: cbbL, Ribulose bisphosphate carboxylase large chain (Q59613; by sequence model)
- Nitrobacter winogradskyi (Nitrobacter agilis): cbbL, Ribulose bisphosphate carboxylase large chain (Q9XD77; by sequence model)
- Nitrobacter winogradskyi (strain ATCC 25391 / DSM 10237 / CIP 104748 / NCIMB 11846 / Nb-255): cbbL2, Ribulose bisphosphate carboxylase large chain 2 (Q3SNG2; by sequence model); cbbL1, Ribulose bisphosphate carboxylase large chain 1 (Q3SR45; by sequence model)
- Nitrosococcus oceani (strain ATCC 19707 / BCRC 17464 / JCM 30415 / NCIMB 11848 / C-107): cbbL, Ribulose bisphosphate carboxylase large chain (Q3JE87; by sequence model)
- Nitrosomonas europaea (strain ATCC 19718 / CIP 103999 / KCTC 2705 / NBRC 14298): cbbL, Ribulose bisphosphate carboxylase large chain (Q82TG6; by sequence model)
- Nitrosomonas eutropha (strain DSM 101675 / C91 / Nm57): cbbL, Ribulose bisphosphate carboxylase large chain (Q0AHW1; by sequence model)
- Nitrosomonas sp. (strain ENI-11): cbbL, Ribulose bisphosphate carboxylase large chain (Q8VW94; by sequence model)
- Nitrosospira multiformis (strain ATCC 25196 / NCIMB 11849 / C 71): cbbL, Ribulose bisphosphate carboxylase large chain (Q2YB78; by sequence model)
- Nitrosospira sp. (strain 40KI): cbbL, Ribulose bisphosphate carboxylase large chain (Q93A90; by sequence model)
- Nitrosospira sp. (strain TCH716): cbbL, Ribulose bisphosphate carboxylase large chain (Q8VQ84; by sequence model)
- Nolana spathulata (Chilean bell flower) (Nolana humifusa subsp. spathulata): rbcL, Ribulose bisphosphate carboxylase large chain (Q32699; by sequence model)
- Nostoc punctiforme (strain ATCC 29133 / PCC 73102): cbbL, Ribulose bisphosphate carboxylase large chain (B2J8T2; by sequence model)
- Notothixos subaureus (Golden mistletoe): rbcL, Ribulose bisphosphate carboxylase large chain (Q32701; by sequence model)
- Nuphar variegata (Yellow pond lily) (Nuphar lutea subsp. variegata): rbcL, Ribulose bisphosphate carboxylase large chain (Q05801)
- Nymphaea alba (White water-lily) (Castalia alba): rbcL, Ribulose bisphosphate carboxylase large chain (Q6EW71; by sequence model)
- Nymphaea odorata (White water lily): rbcL, Ribulose bisphosphate carboxylase large chain (Q05802)
- Nypa fruticans (Nypa palm): rbcL, Ribulose bisphosphate carboxylase large chain (P28261; by sequence model)
